Reaction catalysed:
- C-terminal L-alpha-aminoacyl-L-glutamyl-L-glutamyl-[tubulin] + L-tyrosine + ATP = C-terminal L-alpha-aminoacyl-L-glutamyl-L-glutamyl-L-tyrosyl-[tubulin] + ADP + phosphate + H(+)
Rhea reactions: C-terminal L-alpha-aminoacyl-L-glutamyl-L-glutamyl-[tubulin] + L-tyrosine + ATP = C-terminal L-alpha-aminoacyl-L-glutamyl-L-glutamyl-L-tyrosyl-[tubulin] + ADP + phosphate + H(+) (RHEA:17605)
Cofactors recorded on its proteins: Mg(2+) (7), K(+) (7)

Swiss-Prot proteins (7 in 7 organisms):
- Bos taurus (Bovine): TTL (P38584)
- Homo sapiens (Human): TTL (Q8NG68)
- Mus musculus (Mouse): Ttl (P38585)
- Rattus norvegicus (Rat): Ttl (Q9QXJ0)
- Saccharomyces cerevisiae (strain ATCC 204508 / S288c) (Baker's yeast): PBY1 (P38254)
- Schizosaccharomyces pombe (strain 972 / ATCC 24843) (Fission yeast): SPAC12B10.04 (Q10438)
- Sus scrofa (Pig): TTL (P38160)

This is EC 6.3.2.25, tubulin--tyrosine ligase.
Other names: TTL
Class: Ligases (EC 6.-.-.-) > Forming carbon-nitrogen bonds (EC 6.3.-.-) > Acid--amino-acid ligases (peptide synthases) (EC 6.3.2.-)
Comments:
- L-Tyrosine is linked via a peptide bond to the C-terminus of de-tyrosinated alpha-tubulin (des-Tyr(omega)-alpha-tubulin).
- The enzyme is highly specific for alpha-tubulin and moderately specific for ATP and L-tyrosine.
- L-Phenylalanine and 3,4-dihydroxy-L-phenylalanine are transferred but with higher Km values.
